Target: hsa-miR-383-3p
Organism: Homo sapiens
Identifier: MIMAT0026485

Regulation collected from pathway and interaction resources:
STAT3 (Signal transducer and activator of transcription 3) represses transcription of hsa-miR-383-3p [TransmiR; PMID 26261078]